Reaction: H+ + NADPH + O2 + 3-Chlorobenzoate <-> H2O + NADP+ + 3-Chloro-4-hydroxybenzoic acid (SABIO-RK)

Aspergillus niger: benzoate 4-monooxygenase (EC 1.14.14.92), bphA (A2QTW5). Source: Purification and characterization of benzoate-para-hydroxylase, a cytochrome P450 (CYP53A1), from Aspergillus niger (PMID 11594739).
  - H+ + NADPH + O2 + 3-Chlorobenzoate => H2O + 3-Chloro-4-hydroxybenzoic acid + NADP+